Kinetic measurements of one enzymatic reaction
Agaricus bisporus: monophenol monooxygenase (EC 1.14.18.1).
  - forward direction; rate law Michaelis-Menten; pH 6.8, 25 °C; Vmax 1.35e-07 ± 6.667e-09 M s^-1, concentration(unknown compound) 3.8e-09 M, kcat/Km(Dopa methyl ester) 3.55e+04 ± 3000 M^-1 s^-1, Km(Dopa methyl ester) 0.001 ± 5e-05 M, kcat 35.5 ± 1.4 s^-1

Reaction: O2 + 2 Dopa methyl ester <-> 2 H2O + 2 Dopaquinone methyl ester (SABIO-RK)